Olfr1173 (MGI:MGI:3031007)
GO-CAM causal activity model. Organism: Mus musculus.

Annotated activities:
- Or5d43 acts causally upstream of or within sensory perception of smell [PMID 14611657]
- Or5d43 acts causally upstream of or within G protein-coupled receptor signaling pathway [PMID 14611657]
- Or5d43 has olfactory receptor activity [PMID 14611657]
Other statements:
- Or5d43 (located in membrane) [PMID 14611657]